N-methyl-Δ1-pyrrolinium cation biosynthesis

3 reactions in ModelSEED biochemistry, ordered through shared intermediates.

1. S-Adenosyl-L-methionine:putrescine N-methyltransferase (rxn00854): S-Adenosyl-L-methionine + Putrescine <=> S-Adenosyl-homocysteine + H+ + N-Methylputrescine. EC 2.1.1.53
2. R05334 (rxn03639): H2O + O2 + N-Methylputrescine => NH3 + H2O2 + 4-Methylaminobutanal. EC 1.4.3.21, 1.4.3.22
3. R05335 (rxn03640): 4-Methylaminobutanal => H2O + 1-Methylpyrrolinium

Classes: Pyrrolidine, Piperidine and Pyridine Alkaloid Biosynthesis; Tropane Alkaloid Biosynthesis; Alkaloid Biosynthesis; Nitrogen-Containing Secondary Compound Biosynthesis; Secondary Metabolite Biosynthesis

Contained in: superpathway of hyoscyamine and scopolamine biosynthesis; superpathway of nicotine biosynthesis